MicroRNA Signatures: Illuminating Minimal Residual Disease Monitoring in Juvenile Myelomonocytic Leukemia - A Review
MicroRNA Signatures: Illuminating Minimal Residual Disease Monitoring in Juvenile Myelomonocytic Leukemia - A Review. Bhavyadharshini Arun, et al. J Hematol. 2025 Apr;14(2). PMC12056752, F2

Schematic diagram of microRNA (miRNA) biogenesis and function pathway

Text mining of the figure suggests these Homo sapiens genes: RAN, AGO1, AGO2
